Regulon: NrdR regulon
Species: Roseiflexus castenholzii DSM 13941
Database: RegPrecise 3
Biological process: Deoxyribonucleotide biosynthesis
Effector: Deoxyribonucleotides
Regulator family: NrdR
Regulator locus tag: Rcas_3251
Regulog: NrdR - Chloroflexia
Regulator type: Transcription factor
Regulation mode: repressor
Size: 1 genes in 1 operons
Method: comparative genomics reconstruction; positions are relative to the first gene's start codon

Regulated operons:
- nrdJ. Sites: ATACCGGATTTAGTTC at -334 (score 4.2); GCGCCATATTTAGGAA at -219 (score 4.2). Genes: nrdJ (Rcas_0124): Ribonucleotide reductase of class II (coenzyme B12-dependent) (EC 1.17.4.1).
